Regulon: Crp regulon
Organism: Escherichia coli str. K-12 substr. MG1655
Source: RegPrecise 3 (part 1 of 2)
Regulator type: Transcription factor
Regulation mode: activator (repressor)
Size: 473 genes in 245 operons
Method: comparative genomics reconstruction; positions are relative to the first gene's start codon
Biological process: Carbon catabolism
Effector: Cyclic 3',5'-AMP
Regulator family: CRP
Regulator locus tag: b3357
Regulog: Crp - Enterobacteriales

Regulated operons:
- crp. Sites: TACATTGATGTACTGCATGTAT at -154 (score 3.3); GTATGCAAAGGACGTCACATTA at -136 (score 3.3). Genes: crp (b3357): cyclic AMP receptor protein.
- fadL. Sites: ATAAGTGACCGAAATCACACTT at -269 (score 4.8); AAAAATGATCTAAAACAAAATT at -247 (score 3.9). Genes: fadL (b2344): Long-chain fatty acid transport protein.
- csiE. Site: TTCTGTGACGCTTGCCAACATT at -104 (score 3.5). Genes: csiE (b2535): Stationary phase inducible protein CsiE.
- rpoS. Site: TAATCTGATTATCATCAAACAT at -270 (score 4.2). Genes: rpoS (b2741): RNA polymerase sigma factor RpoS.
- aaeR. Site: TTATGTGATCTAAATCACTTTT at -37 (score 5.3). Genes: aaeR (b3243): LysR-family transcriptional regulator.
- acs-yjcH-actP. Site: TTGCGTGATCTGTCGCCCAAAT at -100 (score 4.1). Genes: acs (b4069): acetyl-coenzyme A synthetase; yjcH (b4068): membrane protein; actP (b4067): acetate permease.
- aer. Site: AATTGCGATCTAAATCAAATTA at -104 (score 5). Genes: aer (b3072): aerotaxis sensor receptor, senses cellular redox state or proton motive force.
- aldA. Site: TTTTATGAAGCCCTTCACAGAA at -112 (score 4.3). Genes: aldA (b1415): aldehyde dehydrogenase A.
- ansB. Site: TTTTGTTACCTGCCTCTAACTT at -125 (score 4). Genes: ansB (b2957): periplasmic L-asparaginase II.
- aphA. Sites: CATCCTGCTTTTCATCACAAAA at -130 (score 3.6); TTTTGCAACAAATCTCACAATA at -57 (score 4). Genes: aphA (b4055): acid phosphatase/phosphotransferase.
- araB-araA-araD. Site: TTATTTGCACGGCGTCACACTT at -131 (score 3.9). Genes: araB (b0063): L-ribulokinase; araA (b0062): L-arabinose isomerase; araD (b0061): L-ribulose-5-phosphate 4-epimerase.
- araC. Site: AAGTGTGACGCCGTGCAAATAA at -229 (score 4.4). Genes: araC (b0064): DNA-binding transcriptional dual regulator.
- araE. Site: AATTGGAATATCCATCACATAA at -131 (score 4.4). Genes: araE (b2841): sugar transporter.
- araF-araG-araH. Site: CGATGTGATATTGCTCTCCTAT at -163 (score 4.2). Genes: araF (b1901): L-arabinose-binding periplasmic protein; araG (b1900): L-arabinose transporter ATP-binding protein; araH (b4460): L-arabinose transporter permease protein.
- argE. Site: TAGTGTATTTTTATTCATAAAT at -66 (score 3.7). Genes: argE (b3957): acetylornithine deacetylase.
- aroH. Sites: AGGTGTGACACACCTCGCACTT at -106 (score 4.3); TATCGTGATGCGCATCACTTCC at -64 (score 4). Genes: aroH (b1704): phospho-2-dehydro-3-deoxyheptonate aldolase.
- ascF-ascB. Site: TCAGGTGACCGGTTTCACAAAT at -177 (score 4.2). Genes: ascF (b2715): hypothetical protein; ascB (b2716): 6-phospho-beta-glucosidase.
- aspA-dcuA. Sites: AGCGGTGATCTATTTCACAAAT at -206 (score 4.5); TAAAGTGATCCAGATTACGGTA at -156 (score 4.2). Genes: aspA (b4139): aspartate ammonia-lyase; dcuA (b4138): anaerobic C-4-dicarboxylate symporter.
- atpI-atpB-atpE-atpF-atpH-atpA-atpG-atpD-atpC. Site: ATATGTGATCTGAAGCACGCTT at -263 (score 4.8). Genes: atpI (b3739): ATP synthase subunit I; atpB (b3738): ATP synthase subunit A; atpE (b3737): ATP synthase subunit C; atpF (b3736): ATP synthase subunit B; atpH (b3735): ATP synthase subunit D; atpA (b3734): ATP synthase subunit A; atpG (b3733): ATP synthase subunit C; atpD (b3732): ATP synthase subunit B; atpC (b3731): ATP synthase epsilon subunit.
- b1963-yedJ. Site: TGGTGTGATCAGGCGCACATTA at -287 (score 4.6). Genes: b1963: orf, hypothetical protein; yedJ (b1962): hypothetical protein.
- b2462-eutP-eutQ-eutT-eutI-cchA-cchB-eutE-eutJ-eutG. Site: CTTAGTGATCTACCTCACCTTT at -103 (score 4.6). Genes: b2462: putative carboxysome structural protein, ethanol utilization; eutP (b2461): putative ethanolamine utilization protein; eutQ (b2460): hypothetical protein; eutT (b2459): predicted cobalamin adenosyltransferase in ethanolamine utilization; eutI (b2458): predicted phosphotransacetylase subunit; cchA (b2457): detox protein; cchB (b2456): hypothetical protein; eutE (b2455): ethanolamine utilization protein; eutJ (b2454): ethanolamine utilization protein; eutG (b2453): ethanolamine utilization enzyme.
- bax. Sites: TTTTGCGATAACCCCCACATTT at -189 (score 4.2); ATTTGAGATTCAACTCTCAAAT at -72 (score 4.4). Genes: bax (b3570): hypothetical protein.
- arbG. Sites: AACTGCGAGCATGGTCATATTT at -202 (score 3.7); TATTTTTATCAATAGCGCATTG at -185 (score 3.6). Genes: arbG (b3723): transcriptional antiterminator, BglG.
- caiT-caiA-caiB-caiC2-caiD-caiE. Sites: TATTGTTTTATGGATCACCAAT at -278 (score 4.3); AGATGTTATTTTTTACTCACAA at -246 (score 3.6); AAATGTGATACCAATCACAGAA at -158 (score 5.2). Genes: caiT (b0040): L-carnitine/gamma-butyrobetaine antiporter; caiA (b0039): crotonobetainyl-CoA dehydrogenase; caiB (b0038): crotonobetainyl-CoA:carnitine CoA-transferase; caiC2 (b0037): crotonobetaine/carnitine-CoA ligase; caiD (b0036): carnitinyl-CoA dehydratase; caiE (b0035): hypothetical protein.
- cdd. Sites: ATTTGCGATGCGTCGCGCATTT at -128 (score 4.3); TAATGAGATTCAGATCACATAT at -78 (score 5.1). Genes: cdd (b2143): cytidine deaminase.
- cfa. Site: TTCTGCGAGATTTCTCACAAAG at -80 (score 3.8). Genes: cfa (b1661): cyclopropane fatty acyl phospholipid synthase.
- chbB-chbC-chbA-chbR-chbF-chbG. Site: AAATGTGAAGAGGGTCATAACC at -201 (score 3.7). Genes: chbB (b1738): N,N'-diacetylchitobiose-specific PTS system , EIIB component; chbC (b1737): N,N'-diacetylchitobiose-specific PTS system , EIIC component; chbA (b1736): N,N'-diacetylchitobiose-specific PTS system transporter subunit IIA; chbR (b1735): DNA-binding transcriptional dual regulator; chbF (b1734): 6-phospho-beta-glucosidase (cellobiose-6-phosphate hydrolase); chbG (b1733): hypothetical protein.
- guaB-guaA. Site: ACATGTGAGCGAGATCAAATTC at -165 (score 4.2). Genes: guaB (b2508): inosine-5'-monophosphate dehydrogenase; guaA (b2507): bifunctional GMP synthase/glutamine amidotransferase protein.
- clpS-clpA. Site: AAATTTGAAGCAGTTAACGCTA at -164 (score 4). Genes: clpS (b0881): ATP-dependent Clp protease adaptor protein; clpA (b0882): ATP-dependent CLP protease ATP-binding subunit.
- cpdB. Sites: AACTGTGATAGTGTCATCATTT at -118 (score 3.8); AATTGTGGCATTCTTCACTGTT at -85 (score 3.8). Genes: cpdB (b4213): 2',3'-cyclic-nucleotide 2'-phosphodiesterase precursor.
- creA-creB-creC-creD. Site: TATTGAGATTTTGTTCTTAATC at -81 (score 3.7). Genes: creA (b4397): hypothetical protein; creB (b4398): DNA-binding response regulator CreB; creC (b4399): sensory histidine kinase CreC; creD (b4400): tolerance to colicin E2.
- cspD. Site: TAGCGTTAACTGCTTCAAATTT at -180 (score 4). Genes: cspD (b0880): cold shock-like protein.
- cspE. Site: TAACGCGACTTTTATCACTTTT at -114 (score 4). Genes: cspE (b0623): cold shock protein E.
- cstA2-ybdD. Site: CGGAGTGATCGAGTTAACATTG at -139 (score 3.7). Genes: cstA2 (b0598): carbon starvation protein; ybdD (b4512): hypothetical protein.
- cycA2. Site: TTTTGTGAGCTGTTTCGCGTTA at -198 (score 4.7). Genes: cycA2 (b4208): D-alanine/D-serine/glycine permease.
- cydA-cydB-ybgT-ybgE. Sites: TAAATTGTTCTCGATCAAATTG at -300 (score 3.6); TAAATTGATCACCGTCGAAAAA at -255 (score 3.6). Genes: cydA (b0733): cytochrome d terminal oxidase, polypeptide subunit I; cydB (b0734): cytochrome D ubiquinol oxidase subunit II; ybgT (b4515): hypothetical protein; ybgE (b0735): hypothetical protein.
- cyoA-cyoB-cyoC-cyoD-cyoE. Site: ATAATTGTTTTATTTCACATTG at -245 (score 3.8). Genes: cyoA (b0432): cytochrome o ubiquinol oxidase subunit II; cyoB (b0431): cytochrome o ubiquinol oxidase subunit I; cyoC (b0430): cytochrome o ubiquinol oxidase subunit III; cyoD (b0429): cytochrome o ubiquinol oxidase subunit IV; cyoE (b0428): protoheme IX farnesyltransferase.
- cysQ. Site: AACAGTGAAGAATGCCACAATT at -126 (score 3.6). Genes: cysQ (b4214): PAPS (adenosine 3'-phosphate 5'-phosphosulfate) 3'(2'),5'-bisphosphate nucleotidase.
- cytR. Site: AAATTCAATATTCATCACACTT at -128 (score 3.9). Genes: cytR (b3934): transcriptional repressor.
- dacD2. Site: AAATGAGAGGGTAGTCACATTT at -99 (score 4.3). Genes: dacD2 (b2010): D-alanyl-D-alanine carboxypeptidase.
- dadA-dadX. Site: AGATGTGAGCCAGCTCACCATA at -116 (score 4.7). Genes: dadA (b1189): D-amino acid dehydrogenase small subunit; dadX (b1190): alanine racemase.
- dctA. Site: TTGTGCGAGCCAGCTCAAACTT at -143 (score 4.1). Genes: dctA (b3528): C4-dicarboxylate transport protein.
- deoC-deoA-deoB-deoD. Sites: TTATTTGAACCAGATCGCATTA at -149 (score 4.6); AATTGTGATGTGTATCGAAGTG at -96 (score 4.5). Genes: deoC (b4381): 2-deoxyribose-5-phosphate aldolase; deoA (b4382): thymidine phosphorylase; deoB (b4383): phosphopentomutase; deoD (b4384): purine nucleoside phosphorylase.
- dgoR-dgoK-dgoA2-dgoA1-dgoT. Site: TTTTGTGATCTAAATTGTAGTA at -154 (score 4.2). Genes: dgoR (b4479): GntR domain protein; dgoK (b3693): 2-dehydro-3-deoxygalactonokinase; dgoA2 (b4477): 2-dehydro-3-deoxy-6-phosphogalactonate aldolase; dgoA1 (b4478): Mandelate racemase/muconate lactonizing enzyme, N-terminal domain protein; dgoT (b3691): D-galactonate transport.
- dsdC. Sites: TGGAGTGATTTACATCTAAAAA at -115 (score 3.9); AATTGAGATATGGTTCACTTTA at -85 (score 4.6). Genes: dsdC (b2364): DNA-binding transcriptional dual regulator.
- dsdX-dsdA. Site: TAAAGTGAACCATATCTCAATT at -154 (score 4.4). Genes: dsdX (b2365): DsdX permease; dsdA (b2366): D-serine dehydratase.
- dusB-fis. Sites: AAGTGCGAGCAAGCTCACAAAA at -297 (score 4.4); AATTGAGAACTTACTCAAATTT at -212 (score 4.3). Genes: dusB (b3260): tRNA-dihydrouridine synthase B; fis (b3261): DNA-binding protein Fis.
- epd-pgk. Site: AAGTGTGATGTGAGTCAGATAA at -213 (score 4.7). Genes: epd (b2927): D-erythrose 4-phosphate dehydrogenase; pgk (b2926): phosphoglycerate kinase.
- exuT. Sites: TTTCGTGAGTTAGATCAATAAA at -274 (score 4.2); ATTTGTGATGGCTCTCACCTTT at -152 (score 5.1). Genes: exuT (b3093): Hexuronate transporter.
- fadD-rnd. Site: AATAGTGACGCGCTTCGCAACC at -131 (score 3.7). Genes: fadD (b1805): long-chain-fatty-acid--CoA ligase; rnd (b1804): ribonuclease D.
- fadH. Site: CTTTTTGAATCCCATCACAAAC at -112 (score 3.9). Genes: fadH (b3081): 2,4-dienoyl-CoA reductase [NADPH] (2,4-dienoyl coenzyme A reductase).
- fadR. Site: CTGTGTTATGGAAATCTCACTA at -21 (score 3.9). Genes: fadR (b1187): fatty acid metabolism regulator.
- fbp. Site: TTTTTTAATCTGCCGCTCATTT at -163 (score 3.9). Genes: fbp (b4232): fructose-1,6-bisphosphatase.
- fdrA-ylbE-ylbF-ybcF. Sites: TTATTTGATAATCCGCTCACTT at -213 (score 3.8); CTGTGTGATATTCATCACCTTA at -105 (score 4.7). Genes: fdrA (b0518): membrane protein FdrA; ylbE (b4572): hypothetical protein; ylbF (b0520): hypothetical protein; ybcF (b0521): carbamate.
- fixA-PMI2649-fixC-fixX-yaaU. Sites: ATTGGTGATCCATAAAACAATA at -215 (score 4.1); ATTGGTGAGGAACTTAACAATA at -158 (score 4). Genes: fixA (b0041): electron transfer flavoprotein, beta subunit; PMI2649 (b0042): predicted electron transfer flavoprotein, NAD/FAD-binding domain and ETFP adenine nucleotide-binding domain-like; fixC (b0043): predicted oxidoreductase with FAD/NAD(P)-binding domain; fixX (b0044): ferredoxin-like protein; yaaU (b0045): predicted transporter.
- flhD-flhC. Site: TTGTGTGATCTGCATCACGCAT at -280 (score 5.1). Genes: flhD (b1892): DNA-binding transcriptional dual regulator with FlhC; flhC (b1891): DNA-binding transcriptional dual regulator with FlhD.
- focA-pflB. Sites: TATTTTTATTTGGATAATCAAA at -156 (score 3.6); AGATATGATCTATATCAATTTC at -78 (score 3.8). Genes: focA (b0904): formate transporter; pflB (b0903): formate acetyltransferase.
- fruB-fruK-fruA. Site: AATTGTGCAGCACATCAAACTT at -178 (score 4.3). Genes: fruB (b2169): PTS system, fructose-specific IIA/FPr component; fruK (b2168): 1-phosphofructokinase; fruA (b2167): PTS system, fructose-specific IIBC component.
- frwC-frwB. Sites: ATTTGCGACGCGTCTCACAAGA at -202 (score 4); AGTTATGAGGCGGATCGCATTT at -147 (score 4.3); TATTGTTTCCTCCATCAAAAAT at -57 (score 3.9). Genes: frwC (b3949): hypothetical protein; frwB (b3950): PTS system fructose-like IIB component 1.
- fsr. Site: TAGTCTGGTAATAATCACAAAT at -65 (score 3.7). Genes: fsr (b0479): fosmidomycin resistance protein.
- fucA-fucO. Sites: TTAGTTGAACCAGGTCACAAAA at -144 (score 4.1); TAGTGTGAAAGGAACAACATTA at -54 (score 4). Genes: fucA (b2800): L-fuculose phosphate aldolase; fucO (b2799): L-1,2-propanediol oxidoreductase.
- fucP-fucI-fucK-fucU-fucR. Sites: TAAAGTGATGGTAGTCACATAA at -207 (score 4.9); AAGTGTGACCGCCGTCATATTA at -167 (score 4.5). Genes: fucP (b2801): L-fucose permease; fucI (b2802): L-fucose isomerase; fucK (b2803): L-fuculokinase; fucU (b2804): conserved protein of fucose operon; fucR (b2805): DNA-binding transcriptional activator.
- fxsA. Sites: TACCGTAATCTGGATCACTTTA at -202 (score 4.1); ATTTGTGAAATAGATCACCGCT at -152 (score 4.3). Genes: fxsA (b4140): suppressor of F plamsid exlusion of phage T7.
- galE2-galT-galK-galM. Site: TAATTTATTCCATGTCACACTT at -78 (score 3.8). Genes: galE2 (b0759): UDP-galactose-4-epimerase; galT (b0758): galactose-1-phosphate uridylyltransferase; galK (b0757): galactokinase; galM (b0756): aldose 1-epimerase.
- galP. Sites: TATGATGATATAACTCAATTAT at -156 (score 3.6); TGATGTGATTTGCTTCACATCT at -82 (score 4.9). Genes: galP (b2943): sugar transporter.
- gapA-yeaD. Site: AATCGTGATGAAAATCACATTT at -226 (score 5.3). Genes: gapA (b1779): glyceraldehyde-3-phosphate dehydrogenase; yeaD (b1780): Aldose 1-epimerase.
- garD. Sites: TATTTTGAGCATATGCACATAA at -210 (score 4.2); ATGATTGACATTGATCACATTT at -127 (score 4.4); AAATGAGACCAGGTCCTCATTT at -52 (score 3.7). Genes: garD (b3128): D-galactarate dehydratase.
- garP-garL-garR-garK. Site: AAATGTGATCAATGTCAATCAT at -269 (score 4.4). Genes: garP (b3127): d-galactonate transporter; garL (b3126): alpha-dehydro-beta-deoxy-D-glucarate aldolase; garR (b3125): tartronate semialdehyde reductase; garK (b3124): glycerate kinase I.
- glk. Site: TTGTGTGACCCAGATCGATATT at -116 (score 4.1). Genes: glk (b2388): glucokinase.
- glnA-glnL-glnG. Site: CTTTGTGATCGCTTTCACGGAG at -269 (score 4.2). Genes: glnA (b3870): glutamine synthetase; glnL (b3869): nitrogen regulation protein NR(II); glnG (b3868): nitrogen regulation protein NR(I).
- glpA-glpB-glpC. Site: AAATGTGAATTGCCGCACACAT at -165 (score 4.6). Genes: glpA (b2241): sn-glycerol-3-phosphate dehydrogenase subunit A; glpB (b2242): Glycerol-3-phosphate dehydrogenase subunit B; glpC (b2243): anaerobic glycerol-3-phosphate dehydrogenase subunit C.
- glpD. Site: TAATGTTATACATATCACTCTA at -116 (score 4.4). Genes: glpD (b3426): glycerol-3-phosphate dehydrogenase.
- glpE-glpG-glpR2. Site: TAGAGTGATATGTATAACATTA at -95 (score 4.7). Genes: glpE (b3425): thiosulfate sulfurtransferase; glpG (b3424): predicted intramembrane serine protease; glpR2 (b3423): DNA-binding transcriptional repressor.
- glpF-glpK-glpX. Site: TTTTATGACGAGGCACACACAT at -142 (score 4). Genes: glpF (b3927): facilitator for glycerol uptake; glpK (b3926): glycerol kinase; glpX (b3925): fructose 1,6-bisphosphatase II.
- glpT-glpQ. Sites: TTGTTTGATTTCGCGCATATTC at -219 (score 3.7); AAACGTGATTTCATGCGTCATT at -179 (score 3.6); ATGTGTGCGGCAATTCACATTT at -129 (score 4.6). Genes: glpT (b2240): glycerol-3-phosphate transporter; glpQ (b2239): glycerophosphoryl diester phosphodiesterase.
- glyA. Site: GAATGTGATGAAGTGAAAAATT at -229 (score 3.8). Genes: glyA (b2551): serine hydroxymethyltransferase.
- gntK-gntU. Site: AAATTTGAAGTAGCTCACACTT at -132 (score 4.8). Genes: gntK (b3437): gluconate kinase 1; gntU (b4476): Low-affinity gluconate transporter (Gluconate permease).
- gltB-gltD. Site: AATTTTGCGCTAAAGCACATTT at -199 (score 4.2). Genes: gltB (b3212): glutamate synthase, large subunit; gltD (b3213): glutamate synthase, small subunit.
- hemC-hemD-hemX-hemY. Site: AAACGTGATCAATTTAACACCT at -236 (score 4.2). Genes: hemC (b3805): porphobilinogen deaminase; hemD (b3804): uroporphyrinogen-III synthase; hemX (b3803): uroporphyrinogen III methylase; hemY (b3802): HemY protein.
- hns. Site: AAATGTGACATGAATCAGGAAG at -229 (score 4.1). Genes: hns (b1237): global DNA-binding transcriptional dual regulator H-NS.
- hpt. Site: ATGTGTGATCGTCATCACAATT at -147 (score 5.3). Genes: hpt (b0125): hypoxanthine phosphoribosyltransferase.
- idnD-idnO-idnT-idnR. Site: TGACGTGATCTTCATCACAAAT at -81 (score 5.1). Genes: idnD (b4267): L-idonate 5-dehydrogenase; idnO (b4266): 5-keto-D-gluconate-5-reductase; idnT (b4265): L-idonate and D-gluconate transporter; idnR (b4264): DNA-binding transcriptional repressor, 5-gluconate-binding.
- lacZ-lacY-lacA. Site: TAATGTGAGTTAGCTCACTCAT at -110 (score 4.7). Genes: lacZ (b0344): beta-D-galactosidase; lacY (b0343): galactoside permease; lacA (b0342): galactoside O-acetyltransferase.
- lpp. Site: TTGTGTAATACTTGTAACGCTA at -56 (score 3.6). Genes: lpp (b1677): major outer membrane lipoprotein.
- lrhA. Site: TTCTGTGATCTACTTCAGGCAT at -189 (score 4.2). Genes: lrhA (b2289): transcriptional regulator, LysR family.
- lsrA-lsrC-lsrD-lsrB-lsrF-lsrG. Site: ATCTGTGATGGCAACCACAGTT at -183 (score 4.3). Genes: lsrA (b1513): ABC transporter related; lsrC (b1514): putative ABC transport system permease protein; lsrD (b1515): putative ABC transport system permease protein; lsrB (b1516): putative ABC superfamily (peri_perm), sugar transport protein; lsrF (b1517): hypothetical protein; lsrG (b1518): autoinducer-2 (AI-2) modifying protein LsrG.
- maa. Site: CTATGTGATCTTTATCACACAG at -97 (score 4.8). Genes: maa (b0459): maltose O-acetyltransferase.
- maeB. Site: ATGAGTGCGTTAATTCACACTT at -257 (score 3.9). Genes: maeB (b2463): malic enzyme.
- malE-malF-malG. Sites: TTTCGTGATGTTGCTTGCAAAA at -195 (score 4.4); TTATGTGCGCATCTCCACATTA at -161 (score 4); TTCTGTAACAGAGATCACACAA at -132 (score 4.3). Genes: malE (b4034): maltose ABC transporter periplasmic protein; malF (b4033): ABC superfamily (membrane), maltose transport protein; malG (b4032): ABC superfamily (membrane), maltose transport protein.
- malK-lamB-malM. Sites: TTGTGTGATCTCTGTTACAGAA at -254 (score 4.4); TAATGTGGAGATGCGCACATAA at -225 (score 3.9); TTTTGCAAGCAACATCACGAAA at -191 (score 3.7). Genes: malK (b4035): maltose/maltodextrin transporter ATP-binding protein; lamB (b4036): maltoporin; malM (b4037): maltose regulon periplasmic protein.
- malP-malQ. Site: TTAAGTGGTTGAGATCACATTT at -141 (score 4.5). Genes: malP (b3417): maltodextrin phosphorylase; malQ (b3416): 4-alpha-glucanotransferase.
- malS. Sites: ATTTGAGAGTTGAATCTCAAAT at -269 (score 4.2); AAATGTGGGGGTTATCGCAAAA at -152 (score 4.1); TTGCGCGAGATCGCTCACCCTT at -118 (score 3.6). Genes: malS (b3571): periplasmic alpha-amylase precursor.
- malT. Site: AATTGTGACACAGTGCAAATTC at -142 (score 4.3). Genes: malT (b3418): transcriptional regulator MalT.
- malX-malY. Sites: TTATGTGACAGATAAAACGTTT at -154 (score 4.1); TAATGTGATTTATGCCTCACTA at -94 (score 4.4). Genes: malX (b1621): PTS family enzyme IIC/enzyme IIB; malY (b1622): aminotransferase class I and II.
- manY-manZ-yobD. Site: TATTGTGTTGATTATCACTCAG at -60 (score 3.8). Genes: manY (b1818): PTS system, mannose/fructose/sorbose family, IIC subunit; manZ (b1819): PTS enzyme IID, mannose-specific; yobD (b1820): hypothetical protein.
- mglB-mglA-mglC. Site: ATCTGTGAGTGATTTCACAGTA at -270 (score 4.5). Genes: mglB (b2150): Galactose/methyl galactoside ABC transport system, D-galactose-binding periplasmic protein MglB (TC 3.A.1.2.3); mglA (b2149): Galactose/methyl galactoside ABC transport system, ATP-binding protein MglA (EC 3.6.3.17); mglC (b2148): Galactose/methyl galactoside ABC transport system, permease protein MglC (TC 3.A.1.2.3).
- mltA. Site: TTTTTTTACCCCGATCACGGAT at -164 (score 3.9). Genes: mltA (b2813): membrane-bound lytic murein transglycosylase A.
- mltB. Site: AAGTGTTATTTTGATCGCAAAA at -184 (score 4.6). Genes: mltB (b2701): membrane-bound lytic murein transglycosylase B.
- nagB-nagA-nagC-nagD. Sites: AAATTTAATTCGTATCGCAAAT at -212 (score 4.3); TTTTGTGAGTTTTGTCACCAAA at -178 (score 4.6). Genes: nagB (b0678): Glucosamine-6-phosphate deaminase (EC 3.5.99.6); nagA (b0677): N-acetylglucosamine-6-phosphate deacetylase (EC 3.5.1.25); nagC (b0676): N-acetylglucosamine-6P-responsive transcriptional repressor NagC, ROK family; nagD (b0675): Phosphatase NagD predicted to act in N-acetylglucosamine utilization subsystem.
- nagE. Sites: TTTGGTGACAAAACTCACAAAA at -176 (score 4.4); ATTTGCGATACGAATTAAATTT at -142 (score 4.2). Genes: nagE (b0679): PTS system, N-acetylglucosamine-specific IIA component (EC 2.7.1.69) / PTS system, N-acetylglucosamine-specific IIB component (EC 2.7.1.69) / PTS system, N-acetylglucosamine-specific IIC component (EC 2.7.1.69).
- nanA-nanT-nanE-yhcI-yhcH. Site: TTTAGTGAAGCAGATCGCATTA at -115 (score 4.6). Genes: nanA (b3225): N-acetylneuraminate lyase (EC 4.1.3.3); nanT (b3224): Sialic acid transporter (permease) NanT; nanE (b3223): N-acetylmannosamine-6-phosphate 2-epimerase (EC 5.1.3.9); yhcI (b3222): N-acetylmannosamine kinase (EC 2.7.1.60); yhcH (b3221): Putative sugar isomerase involved in processing of exogenous sialic acid.
- ndh. Site: AAACTTGATTAACATCAATTTT at -154 (score 3.9). Genes: ndh (b1109): NADH dehydrogenase (EC 1.6.99.3).
- nudE. Site: AAGCGTGTCCGATATCGCACAA at -53 (score 3.7). Genes: nudE (b3397): ADP compounds hydrolase NudE (EC 3.6.1.-).
- nupC. Sites: TAATGTTAGCACATTTACATAA at -183 (score 4); TAGTGTGTGTCAGATCTCGTTT at -84 (score 3.8); AAATTTAACCTGCCTCATATTT at -31 (score 4.1). Genes: nupC (b2393): Nucleoside permease NupC.
- nupG. Sites: AAATGTTATCCACATCACAATT at -166 (score 5.2); TTATTTGCCACAGGTAACAAAA at -116 (score 3.8). Genes: nupG (b2964): Nucleoside permease NupG.
- ompA. Site: ATGCCTGACGGAGTTCACACTT at -188 (score 4). Genes: ompA (b0957): outer membrane protein A.
- ompF. Site: AAATATGACGGTGTTCACAAAG at -242 (score 4.4). Genes: ompF (b0929): Outer membrane protein F precursor.
- ompR-envZ. Site: TAACGTGATCATATCAACAGAA at -183 (score 3.9). Genes: ompR (b3405): Two-component system response regulator OmpR; envZ (b3404): osmolarity sensor protein.
- ompW. Sites: AAAATTGATTTAAATCACATTA at -166 (score 4.9); TAATGTGATCTATGTAGGATCA at -82 (score 3.8). Genes: ompW (b1256): outer membrane protein W.
- osmY. Site: AATTGTGATCTATATTTAACAA at -266 (score 4.4). Genes: osmY (b4376): Osmotically inducible protein OsmY.
- pck. Sites: GAATGCGATTCCACTCACAATA at -240 (score 4.2); TTTCGTGACAGGAATCACGGAG at -137 (score 4). Genes: pck (b3403): Phosphoenolpyruvate carboxykinase [ATP] (EC 4.1.1.49).
- pepT. Site: AAAAGTGACCTGACGCAATATT at -73 (score 3.6). Genes: pepT (b1127): peptidase T.
- ppiA. Sites: TTTTGTGATCTGTTTAAATGTT at -204 (score 4.2); AGAGGTGATTTTGATCACGGAA at -151 (score 4.2). Genes: ppiA (b3363): Peptidyl-prolyl cis-trans isomerase ppiA precursor (EC 5.2.1.8).
- ptsG. Site: AAACGTGATAGCCGTCAAACAA at -154 (score 4.4). Genes: ptsG (b1101): PTS system, glucose-specific IIB component (EC 2.7.1.69) / PTS system, glucose-specific IIC component (EC 2.7.1.69).
- ptsH-ptsI-crr. Site: TTTTATGATTTGGTTCAATTCT at -209 (score 3.9). Genes: ptsH (b2415): PTS system phosphocarrier protein; ptsI (b2416): Phosphoenolpyruvate-protein phosphotransferase of PTS system (EC 2.7.3.9); crr (b2417): PTS system, glucose-specific IIA component (EC 2.7.1.69).
- putP. Site: AAATGTGAGAGAGTGCAACCTG at -207 (score 3.6). Genes: putP (b1015): Proline/sodium symporter PutP (TC 2.A.21.2.1).
- rcsA. Site: TGTTTTAAGCTCACTCACATAT at -201 (score 4). Genes: rcsA (b1951): Colanic acid capsular biosynthesis activation accesory protein RcsA, co-regulator with RcsB.
- rhaB-rhaA-rhaD. Sites: AAATGCGGTGAGCATCACATCA at -162 (score 3.8); AATTGTGAACATCATCACGTTC at -127 (score 4.4). Genes: rhaB (b3904): rhamnulokinase; rhaA (b3903): L-rhamnose isomerase; rhaD (b3902): rhamnulose-1-phosphate aldolase.
- rhaS-rhaR. Sites: GAACGTGATGATGTTCACAATT at -182 (score 4.5); TGATGTGATGCTCACCGCATTT at -147 (score 4.5). Genes: rhaS (b3905): L-rhamnose operon regulatory protein RhaS; rhaR (b3906): L-rhamnose operon transcriptional activator RhaR.
